One subsystem of Staphylococcus aureus N315 (BioModels MODEL2007150001), a genome-scale metabolic model of Staphylococcus aureus: 3 reactions and 7 genes.
The model assigns no subsystems; reactions are grouped by the KEGG pathway of their KEGG reaction, so a group may be only a fragment of its pathway.

1. (S)-2-acetolactate pyruvate-lyase (carboxylating), EC 2.2.1.6
   (S)-2-Acetolactate + CO2 <=> 2 Pyruvate  (cytosol)
   Genes: SA1859 or SA1860 or SA2008

2. (2S)-2-hydroxy-2-methyl-3-oxobutanoate carboxy-lyase [(3R)-3-hydroxybutan-2-one-forming], EC 4.1.1.5
   (S)-2-Acetolactate <=> (R)-Acetoin + CO2  (cytosol)
   Genes: SA2007 or SA2394

3. Itaconate:CoA ligase (ADP-forming), EC 6.2.1.5
   ATP + Itaconate + CoA <=> ADP + Orthophosphate + Itaconyl-CoA  (cytosol)
   Genes: SA1088 or SA1089

Genes: SA1859, SA1860, SA2008, SA2007, SA2394, SA1088, SA1089

Subsystem: C5-Branched dibasic acid metabolism